Organism: Aspergillus insuetus CBS 107.25
Core enzymes: NR-PKS, TC (Pyr4), PT (UbiA)

Genes, in cluster order
- insA1 (279 aa, -): methyltransferase InsA1
- insA2 (2484 aa, +): polyketide synthase InsA2
- insA3 (619 aa, -): major facilitator superfamily transporter InsA3
- insA4 (479 aa, -): FAD-dependent monooxygenase InsA4
- insA5 (316 aa, +): UbiA-like prenyltransferase InsA5
- insA6 (494 aa, -): cytochrome P450 monooxygenase InsA6
- insA7 (244 aa, -): terpene cyclase InsA7
- insA8 (297 aa, -): short-chain dehydrogenase/reductase InsA8
- insA9 (529 aa, +): acetyltransferase InsA9

References: PMID 36277653, doi:10.1039/d2sc02994d

The cluster makes insuetusin A4 (FunBGCs FBGC00034).